# Hofbauer cells
Organism: Homo sapiens
Source: CellTypist, cell subtype

Members (10):
CGA, CTAG2, F13A1, IL17A, LYVE1, PAGE4, SCIN, SLC28A1, TRBV10-2, XAGE3